A KEGG ortholog group

Functional classification:
* KEGG Orthology (KO) > Not Included in Pathway or Brite > Poorly characterized > Function unknown

Name of this ortholog: uncharacterized protein
KEGG ortholog K07000

Genes in model organisms:
* Escherichia coli K-12 MG1655: ycfP, yqiA
* Pseudomonas aeruginosa PAO1: PA4968

Cross-references:
* COG: COG3150
